Causal activity model. Organism: Mus musculus.

1. trimethyllysine dioxygenase activity, enabled by Tmlhe [mutant phenotype, sequence orthology: PMID 11431483, PMID 37553674]
   dioxygen + 2-oxoglutarate(2-) + N(6),N(6),N(6)-trimethyl-L-lysine zwitterion => carbon dioxide + succinate(2-) + (3S)-3-hydroxy-N(6),N(6),N(6)-trimethyl-L-lysine(1+)
   occurs in: mitochondrial matrix [PMID 11431483]
   part of: carnitine biosynthetic process [PMID 37553674]
   provides input for step 2 (transporter activity)
2. transporter activity
   ends in: cytosol
   part of: carnitine biosynthetic process
   primary input: (3S)-3-hydroxy-N(6),N(6),N(6)-trimethyl-L-lysine(1+)
   starts from: mitochondrial matrix
   provides input for step 3 (Tha1 aldehyde-lyase activity)
3. aldehyde-lyase activity, enabled by Tha1
   (3S)-3-hydroxy-N(6),N(6),N(6)-trimethyl-L-lysine(1+) => 4-trimethylammoniobutanal + glycine zwitterion
   occurs in: cytosol
   part of: carnitine biosynthetic process
   provides input for step 4 (Aldh9a1 4-trimethylammoniobutyraldehyde dehydrogenase (NAD+) activity)
4. 4-trimethylammoniobutyraldehyde dehydrogenase (NAD+) activity, enabled by Aldh9a1 [direct assay: PMID 10702312]
   water + 4-trimethylammoniobutanal + NAD(1-) => hydron + 4-(trimethylammonio)butanoate + NADH(2-)
   occurs in: cytosol [PMID 10702312]
   part of: carnitine biosynthetic process [PMID 10702312]
   provides input for step 5 (Bbox1 gamma-butyrobetaine dioxygenase activity)
5. gamma-butyrobetaine dioxygenase activity, enabled by Bbox1 [direct assay: PMID 22999781]
   dioxygen + 4-(trimethylammonio)butanoate + 2-oxoglutarate(2-) + carnitine => carbon dioxide + carnitine + succinate(2-)
   occurs in: cytosol [PMID 15535801]
   part of: carnitine biosynthetic process [PMID 17692817, PMID 18945875]
   is causally upstream of step 6 (carnitine transmembrane transporter activity)
6. carnitine transmembrane transporter activity
   ends in: extracellular region
   occurs in: plasma membrane
   part of: carnitine transmembrane transport
   primary input: carnitine
   starts from: cytosol; cytosol

Gene products: Aldh9a1, Bbox1, Tha1, Tmlhe

Model: Carnitine biosynthetic process (Mouse)